Organism: Homo sapiens
Source: PhosphoSitePlus regulatory sites

Modified sites with a known effect (4):
- S44 phosphorylation: EDAFIVIsDSDGEEP | function: molecular association, regulation | protein binding: SUMO2 (induced) | PMID 26719330
- S46 phosphorylation: AFIVISDsDGEEPKE | function: molecular association, regulation | protein binding: SUMO2 (induced) | PMID 26719330
- K112 ubiquitylation: EEEELLRkAIAESLN | domain RAP80_UIM | function: intracellular localization; enzymatic activity, inhibited | PMID 35938958
- S677 phosphorylation: TRRDLNEsPVKSFVS | process: cell cycle regulation; DNA repair, altered | note: regulates sensitivity to ionizing radiation | PMID 23264621

Protein: UIMC1 (ubiquitin interaction motif containing 1)
Protein type: Nuclear receptor co-regulator; Transcription, coactivator/corepressor
UniProt: Q96RL1
